IL2RG mutation
KEGG variant 3561v1, Homo sapiens
Type: Loss of function
Gene: IL2RG  interleukin 2 receptor subunit gamma

Variations
- mutations; OmimVar: 308380

Networks
- JAK-STAT signaling (nt06518)

Diseases
- T-B+Severe combined immunodeficiency (H00091)
- Combined immunodeficiency (H00093)

References
- Noguchi M et al. Interleukin-2 receptor gamma chain mutation results in X-linked severe combined immunodeficiency in humans. Cell 73:147-57 (1993) PMID:8462096
- Schmalstieg FC et al. Missense mutation in exon 7 of the common gamma chain gene causes a moderate form of X-linked combined immunodeficiency. J Clin Invest 95:1169-73 (1995) PMID:7883965
